Increase, Oocyte apoptosis leads to decreased, Fertility
Key event relationship 2386, AOP-Wiki
Upstream event: Increase, Oocyte apoptosis
Downstream event: decreased, Fertility

Part of:
- Deposition of ionizing energy leads to population decline via impaired meiosis (AOP 396)